PiRNA-63049 inhibits bone formation through Wnt/Beta-catenin signaling pathway
PiRNA-63049 inhibits bone formation through Wnt/β-catenin signaling pathway. Gaoyang Chen, et al. Int J Biol Sci. 2021;17(15):4409-4425. PMC8579447, F8

The mechanism of piR-63049 in regulating the osteogenesis of BMSCs via Wnt signaling.

Automatic matches of the figure's words to Homo sapiens gene names (unchecked): AIP, CTNNB1, GSK3B, APC, LRP5, LRP6, WNT2B
Automatic matches of the figure's words to Mus musculus gene names (unchecked): alp, Aip, Ctnnb1, Gsk3b, Apc, Lrp5, Lrp6, Wnt2b
